ATCase catalyzes the first step in the biosynthetic pathway of the pyrimidines CTP and UTP
X-ray scattering studies of protein structural dynamics. Steve P. Meisburger, et al. Chem Rev. ;117(12):7615-7672. PMC5562295, F10

ATCase catalyzes the first step in the biosynthetic pathway of the pyrimidines CTP and UTP. The enzyme is activated by the purine ATP and allosterically inhibited by CTP and UTP acting in tandem.
